AII-associated ROS pathway and alternation of the structure and function in cardiomyocyte
Diabetic Cardiovascular Disease Induced by Oxidative Stress. Yosuke Kayama, et al. Int J Mol Sci. 2015 Oct;16(10):25234-25263. PMC4632800, F5

AII-associated ROS pathway and alternation of the structure and function in cardiomyocyte. AII involves activation of ·O2− production by NADPH oxidase NOX2. AII induces cardiac hypertrophy and apoptosis via G-protein-linked pathway that involves ROS-related activation of several downstream signals, including MAPKs (ERK 1/2, p38, JNK). ASK1 is also activated by ROS and in turn activates p38, JNK and induces cardiac hypertrophy and apoptosis. ASK1 may promote troponin T phosphorylation and implicate in contractile dysfunction. AII-associated ROS pathway may influence the alternation of structure and function of excitation-contraction coupling and ionic homeostasis, including LTCC, NCX, Na–K+ ATPase and Ca handling. The potential effects of dysregulated ion channel, transporter and calcium in SR are shown. G-protein receptor (GPCR), l type Ca2+ channels (LTCC), Sodium/calcium exchanger (NCX), Sarcoplasmic reticulum (SR), Sarcoplasmic reticulum calcium calcium ATPase (SERCA), Ryanodine receptor (RyR2), Xanthine oxidase (XO).
